Regulon: GlmR regulon
Organism: Shewanella amazonensis SB2B
Source: RegPrecise 3
Regulator type: Transcription factor
Regulation mode: repressor
Size: 2 genes in 1 operons
Method: comparative genomics reconstruction; positions are relative to the first gene's start codon
Biological process: Lipopolysaccharide biosynthesis
Effector: Glucosamine-6-phosphate
Regulator family: DeoR
Regulator locus tag: Sama_3640
Regulog: GlmR - Shewanellaceae

Regulated operons:
- glmR-glmS. Site: ATCTTTCGATTCGAAAGTT at -35 (score 6.8). Genes: glmR (Sama_3640): Transcriptional regulator of glmS gene, DeoR family; glmS (Sama_3639): Glucosamine--fructose-6-phosphate aminotransferase [isomerizing] (EC 2.6.1.16).
